L-asparagine biosynthesis in Salmonella newport (strain SL254)

Class: Amino-acid biosynthesis

Sub-pathway: L-asparagine from L-aspartate (ammonia route)
Step 1 of 1: Aspartate--ammonia ligase, gene asnA (SNSL254_A4160), UniProt B4SYE5, EC 6.3.1.1
  L-aspartate + NH4(+) + ATP = L-asparagine + AMP + diphosphate + H(+) [RHEA:11372]
  Location: Cytoplasm
  Evidence for the pathway: by sequence model
